Kinetic measurements of one enzymatic reaction
Acinetobacter baumannii: laccase (EC 1.10.3.2), D0C997. Source: Multicopper oxidase of Acinetobacter baumannii: Assessing its role in metal homeostasis, stress management and virulence (PMID 32169492).
  forward direction; cofactor Cu2+; rate law Michaelis-Menten; recombinant; pH 6, 50 °C; kcat/Km(Guaiacol) 2e+04 M^-1 s^-1, kcat 37.5 s^-1, Vmax 0.0005208 mol s^-1 g^-1, concentration(unknown compound) 0.4 mg/ml, Km(Guaiacol) 0.001749 M, concentration(Cu2+) 5e-05 M
Alcaligenes faecalis: laccase (EC 1.10.3.2). Source: Isolation and characterization of an alkali and thermostable laccase from a novel Alcaligenes faecalis and its application in decolorization of synthetic dyes (PMID 31890646).
  forward direction; cofactor Cu2+; rate law Michaelis-Menten; pH 8, 80 °C; concentration(Guaiacol) 5e-05 to 0.0005 M, Km(Guaiacol) 0.001001 M, Vmax 0.001125 katal l^-1, kcat 843.8 s^-1
Alkalihalobacillus ligniniphilus: laccase (EC 1.10.3.2).
  forward direction; cofactor Cu2+; rate law Michaelis-Menten; recombinant; pH 3, 50 °C; kcat 2184 s^-1, concentration(unknown compound) 9e-07 M, Km(Guaiacol) 0.00422 M, concentration(Cu2+) 0.005 M, kcat/Km(Guaiacol) 5.164e+05 M^-1 s^-1, Vmax 0.00196 M s^-1
Aquifex aeolicus: laccase (EC 1.10.3.2).
  forward direction
Bacillus pumilus: laccase (EC 1.10.3.2). Source: Engineered Bacillus pumilus laccase-like multi- copper oxidase for enhanced oxidation of the lignin model compound guaiacol (PMID 28482039).
  forward direction; rate law Michaelis-Menten; recombinant; pH 7, 21 °C; concentration(Guaiacol) 0 to 0.005 M, Vmax 4.333e-12 ± 5e-13 mol/s, kcat/Km(Guaiacol) 7610 M^-1 s^-1, kcat 15.7 s^-1, Km(Guaiacol) 0.00206 ± 0.00042 M
  forward direction
Bacillus pumilus: laccase (EC 1.10.3.2), I3RYX9. Source: In-Vitro Refolding and Characterization of Recombinant Laccase (CotA) From Bacillus pumilus MK001 and Its Potential for Phenolics Degradation (PMID 27771851).
  forward direction; cofactor Cu2+; recombinant; pH 8, 30 °C; Km(Guaiacol) 0.007 M, kcat 40 ± 3 s^-1, Vmax 0.1653 M s^-1 g^-1, concentration(Guaiacol) 0.0005 to 0.012 M
Bacillus sp.: laccase (EC 1.10.3.2), A0A222C745. Source: Overexpression of a Laccase with Dye Decolorization Activity from Bacillus sp. Induced in Escherichia coli (PMID 28858869).
  forward direction; recombinant; pH 7.4, 40 °C; concentration(Guaiacol) 2e-06 to 0.002 M, kcat/Km(Guaiacol) 5.35e+04 M^-1 s^-1, Km(Guaiacol) 0.0005428 M, kcat 29 s^-1
Bacillus subtilis: laccase (EC 1.10.3.2).
  forward direction; cofactor Cu2+; rate law Michaelis-Menten; pH 8, 50 °C; concentration(Guaiacol) 5e-05 to 0.008 M, Vmax 1.5e-07 M s^-1, Km(Guaiacol) 0.000181 M, kcat 60 s^-1, kcat/Km(Guaiacol) 3.3e+06 M^-1 s^-1, concentration(Cu2+) 1e-05 M
Bacillus tequilensis: laccase (EC 1.10.3.2). Source: Purification and characterization of an extracellular, thermo-alkali-stable, metal tolerant laccase from Bacillus tequilensis SN4 (PMID 24871763).
  forward direction; rate law Michaelis-Menten; pH 8, 85 °C; Km(Guaiacol) 0.003258 ± 9.6e-05 M, kcat/Km(Guaiacol) 1.934e+04 M^-1 s^-1, concentration(Guaiacol) 0.0001 to 0.005 M, kcat 62.96 s^-1
Geobacillus sp. JS12: laccase (EC 1.10.3.2), A0A142CZ78. Source: Refolding, characterization, and dye decolorization ability of a highly thermostable laccase from Geobacillus sp. JS12 (PMID 32315700).
  forward direction; cofactor Cu2+; rate law Michaelis-Menten; recombinant; pH 6, 70 °C; kcat/Km(Guaiacol) 1.099e+04 M^-1 s^-1, Km(Guaiacol) 0.00353 ± 0.00059 M, kcat 38.81 ± 2.97 s^-1, concentration(Cu2+) 0.0001 M
Pleurotus ostreatus: laccase (EC 1.10.3.2). Source: A novel white laccase from Pleurotus ostreatus (PMID 9395457).
  forward direction; cofactor Cu2+; pH 6, 25 °C; Km(Guaiacol) 0.0031 ± 0.0006 M, concentration(Guaiacol) 0 to 0.01 M
Pleurotus ostreatus: laccase (EC 1.10.3.2), POX2 (Q12739). Source: A novel white laccase from Pleurotus ostreatus (PMID 9395457).
  forward direction; cofactor Cu2+; pH 6, 25 °C; Km(Guaiacol) 0.0012 ± 0.0002 M, concentration(Guaiacol) 0 to 0.01 M, kcat/Km(Guaiacol) 2167 M^-1 s^-1, kcat 2.5 ± 0.1667 s^-1
Rheinheimera sp.: laccase (EC 1.10.3.2), A0A3G8G7Z6. Source: Functional substitution of domain 3 (T1 copper center) of a novel laccase with Cu ions (PMID 30465829).
  forward direction; cofactor Cu2+; rate law Michaelis-Menten; recombinant; pH 8, 55 °C; kcat 7.39 ± 0.3 s^-1, kcat/Km(Guaiacol) 3.8e+04 M^-1 s^-1, Km(Guaiacol) 0.0001936 ± 3.2e-06 M, Vmax 0.0001138 ± 3.333e-06 M s^-1 g^-1
  forward direction; cofactor Cu2+
Rhizobium meliloti: laccase (EC 1.10.3.2), A0A0D4CYE3. Source: Purification and characterization of laccase from Sinorhizobium meliloti and analysis of the lacc gene (PMID 27392777).
  forward direction; pH 5.5, 30 °C; concentration(Guaiacol) 5e-09 to 5e-06 M, kcat 2.51 ± 0.13 s^-1, Km(Guaiacol) 0.000244 ± 4.4e-05 M
Streptomyces anulatus: laccase (EC 1.10.3.2).
  forward direction; recombinant; pH 9, 30 °C; kcat/Km(Guaiacol) 20 M^-1 s^-1, kcat 0.15 ± 0.01 s^-1, Km(Guaiacol) 0.0078 ± 0.00035 M
Streptomyces californicus: laccase (EC 1.10.3.2), A0A6G2W9K1, A0A1G6NPX3, A0A6G2W9K1, A0A1G6NPX3. Source: Transformation of low molecular compounds and soil humic acid by two domain laccase of Streptomyces puniceus in the presence of ferulic and caffeic acids (PMID 32946485).
  forward direction; rate law Michaelis-Menten; recombinant; pH 8.5, 30 °C; kcat/Km(Guaiacol) 150 M^-1 s^-1, Km(Guaiacol) 0.0057 ± 0.00025 M, kcat 0.85 ± 0.03 s^-1
Streptomyces cyaneus: laccase (EC 1.10.3.2), F6L7B5. Source: Heterologous expression of a Streptomyces cyaneus laccase for biomass modification applications (PMID 28439850).
  forward direction; cofactor Cu2+; recombinant; pH 5.5, 30 °C; Vmax 3.333e-12 ± 0 katal, kcat 0.0279 ± 0.00146 s^-1, Km(Guaiacol) 5.4e-06 ± 1.9e-06 M, concentration(Guaiacol) 5e-06 to 9.5e-05 M, concentration(unknown compound) 4e-07 M, specific enz. activity 3.167e-07 ± 1.667e-08 katal g^-1
Streptomyces lavendulae: catechol oxidase (EC 1.10.3.1), Q8GB87. Source: A thermostable laccase from Streptomyces lavendulae REN-7: purification, characterization, nucleotide sequence, and expression (PMID 14586105).
  forward direction; tissue mycelium; rate law Michaelis-Menten; pH 4.5, 30 °C; kcat 1.6 s^-1, kcat/Km(Guaiacol) 2.76e+04 M^-1 s^-1, Km(Guaiacol) 5.8e-05 M
Streptomyces sp. C1: laccase (EC 1.10.3.2), G4XJK9.
  forward direction; rate law Michaelis-Menten; pH 8, 40 °C; Vmax 8.767e-05 M s^-1 g^-1, kcat/Km(Guaiacol) 1450 M^-1 s^-1, Km(Guaiacol) 0.00165 M, kcat 2.39 s^-1
Streptomyces viridochromogenes: laccase (EC 1.10.3.2), J9S5G3. Source: Structural and functional characterization of two-domain laccase from Streptomyces viridochromogenes (PMID 25778839).
  forward direction; cofactor Cu2+; rate law Michaelis-Menten; recombinant; pH 8.5, 30 °C; kcat 0.2 ± 0.01 s^-1, Km(Guaiacol) 0.0099 ± 0.0006 M, kcat/Km(Guaiacol) 20 M^-1 s^-1
Thermus thermophilus: laccase (EC 1.10.3.2), D2KMW3. Source: Expression, refolding, and characterization of a small laccase from Thermus thermophilus HJ6 (PMID 26073095).
  forward direction; cofactor Cu2+; rate law Michaelis-Menten; recombinant; pH 4.5, 75 °C; kcat/Km(Guaiacol) 5140 M^-1 s^-1, Km(Guaiacol) 0.00073 M, kcat 3.75 s^-1
Thermus thermophilus: laccase (EC 1.10.3.2), F6DF14. Source: Overexpression of a novel thermostable and chloride-tolerant laccase from Thermus thermophilus SG0.5JP17-16 in Pichia pastoris and its application in synthetic dye decolorization (PMID 25790466).
  forward direction; cofactor Cu2+; rate law Michaelis-Menten; recombinant; pH 7.5, 90 °C; kcat 4.345 ± 0.216 s^-1, concentration(Cu2+) 1e-05 M, kcat/Km(Guaiacol) 1.2e+04 ± 1000 M^-1 s^-1, concentration(Guaiacol) 6.25e-05 to 0.004 M, Km(Guaiacol) 0.0003633 ± 2.91e-05 M
Thermus thermophilus: laccase (EC 1.10.3.2), F6DF14. Source: Four second-sphere residues of Thermus thermophilus SG0.5JP17-16 laccase tune the catalysis by hydrogen-bonding networks (PMID 29516147).
  forward direction; cofactor Cu2+; rate law Michaelis-Menten; recombinant; pH 6, 90 °C; kcat/Km(Guaiacol) 1.6e+04 ± 1500 M^-1 s^-1, concentration(Guaiacol) 0.000125 to 0.004 M, Km(Guaiacol) 0.000384 ± 3.4e-05 M, kcat 6.1 ± 0.15 s^-1, concentration(Cu2+) 1e-05 M
  forward direction; cofactor Cu2+
Thermus thermophilus: laccase (EC 1.10.3.2), F6DF14. Source: Axial bonds at the T1 Cu site of Thermus thermophilus SG0.5JP17-16 laccase influence enzymatic properties (PMID 30964606).
  forward direction; cofactor Cu2+; rate law Michaelis-Menten; recombinant; pH 6, 90 °C; concentration(Cu2+) 0.01 M, kcat/Km(Guaiacol) 1.585e+04 ± 1630 M^-1 s^-1, concentration(Guaiacol) 6.25e-05 to 0.004 M, kcat 5.98 ± 0.32 s^-1, concentration(unknown compound) 5.66e-08 M, Km(Guaiacol) 0.0003785 ± 1.819e-05 M
  forward direction; cofactor Cu2+
Trametes hirsuta: laccase (EC 1.10.3.2), Lac (B2L9C1). Source: Purification and characterization of the constitutive form of laccase from the basidiomycete Coriolus hirsutus and effect of inducers on laccase synthesis (PMID 9693088).
  forward direction; rate law Michaelis-Menten; pH 4.9, 25 °C; concentration(O2) 0.00026 M, concentration(unknown compound) 2.5e-07 M, kcat 423.5 s^-1, Km(Guaiacol) 6.29e-05 M, kcat/Km(Guaiacol) 6.73e+06 M^-1 s^-1
Trametes polyzona: laccase (EC 1.10.3.2). Source: Substrate specificity of a new laccase from Trametes polyzona WRF03 (PMID 33537494).
  forward direction; rate law Michaelis-Menten; pH 5, 30 °C; Vmax 6.115e-06 mol/s, Km(Guaiacol) 0.000191 M, kcat/Km(Guaiacol) 2.11 M^-1 s^-1, kcat 403.6 s^-1
Trametes sp. C30: laccase (EC 1.10.3.2), lac2 (Q8NID5). Source: Characterization of a low redox potential laccase from the basidiomycete C30 (PMID 12473107).
  forward direction; cofactor Cu2+; rate law Michaelis-Menten; pH 5.7, 30 °C; Km(Guaiacol) 0.001006 M, kcat/Km(Guaiacol) 1.267e+06 M^-1 s^-1, kcat 1261 s^-1
Trametes sp. C30: laccase (EC 1.10.3.2), lac1 (Q9UVQ5). Source: Characterization of a low redox potential laccase from the basidiomycete C30 (PMID 12473107).
  forward direction; cofactor Cu2+; rate law Michaelis-Menten; pH 5.7, 30 °C; kcat/Km(Guaiacol) 5e+05 M^-1 s^-1, Km(Guaiacol) 7.1e-05 M, kcat 38.33 s^-1
unknown prokaryotic organism: laccase (EC 1.10.3.2), A0A0H4CVT8. Source: Characterization of a Novel, Cold-Adapted, and Thermostable Laccase-Like Enzyme With High Tolerance for Organic Solvents and Salt and Potent Dye Decolorization Ability, Derived From a Marine Metagenomic Library (PMID 30568647).
  forward direction; cofactor Cu2+; rate law Michaelis-Menten; recombinant; pH 7, 60 °C; kcat 1.34 s^-1, specific enz. activity 1.067e-05 mol s^-1 g^-1, kcat/Km(Guaiacol) 270 M^-1 s^-1, Km(Guaiacol) 0.0049 M
unknown prokaryotic organism: laccase (EC 1.10.3.2), C9E886. Source: Molecular cloning and characterization of a novel metagenome-derived multicopper oxidase with alkaline laccase activity and highly soluble expression (PMID 20358193).
  forward direction; cofactor Cu2+; rate law Michaelis-Menten; recombinant; pH 7.5, 55 °C; kcat 10.81 s^-1, kcat/Km(Guaiacol) 1e+04 M^-1 s^-1, Km(Guaiacol) 0.001037 M, concentration(Cu2+) 0.001 M
unknown prokaryotic organism: laccase (EC 1.10.3.2), C9E886. Source: Improving the decolorization for textile dyes of a metagenome-derived alkaline laccase by directed evolution (PMID 21523474).
  forward direction; cofactor Cu2+; rate law Michaelis-Menten; recombinant; 60 °C; kcat 10.59 ± 1.2 s^-1, specific enz. activity 1.7e-05 ± 3.333e-07 mol s^-1 g^-1, Km(Guaiacol) 0.001035 ± 2.6e-05 M, kcat/Km(Guaiacol) 1e+04 M^-1 s^-1
  forward direction; cofactor Cu2+

Reaction: O2 + Guaiacol <-> 2 H2O + Oxidized guaiacol (SABIO-RK)